Compound: [Oxidized NADPH---hemoprotein reductase] (part 1 of 3)
KEGG compound C03161
Also called: Oxidized flavoprotein

[Reactions]
* Heme + 3 [Reduced NADPH---hemoprotein reductase] + 3 Oxygen <=> Biliverdin + CO + Fe2+ + 3 [Oxidized NADPH---hemoprotein reductase] + 3 H2O (R00311, EC 1.14.14.18)
* L-Tyrosine + Oxygen + [Reduced NADPH---hemoprotein reductase] <=> N-Hydroxy-L-tyrosine + [Oxidized NADPH---hemoprotein reductase] + H2O (R00730, EC 1.14.14.36)
* Benzoate + [Reduced NADPH---hemoprotein reductase] + Oxygen <=> 4-Hydroxybenzoate + [Oxidized NADPH---hemoprotein reductase] + H2O (R01295, EC 1.14.14.92)
* Fatty acid + Oxygen + [Reduced NADPH---hemoprotein reductase] <=> omega-Hydroxy fatty acid + [Oxidized NADPH---hemoprotein reductase] + H2O (R01348, EC 1.14.14.177, 1.14.14.80)
* Cholesterol + Oxygen + [Reduced NADPH---hemoprotein reductase] <=> 7alpha-Hydroxycholesterol + [Oxidized NADPH---hemoprotein reductase] + H2O (R01463, EC 1.14.14.23)
* Androstenedione + [Reduced NADPH---hemoprotein reductase] + Oxygen <=> 19-Hydroxyandrost-4-ene-3,17-dione + [Oxidized NADPH---hemoprotein reductase] + H2O (R01840, EC 1.14.14.14)
* Androstenedione + [Reduced NADPH---hemoprotein reductase] + Oxygen <=> 7alpha-Hydroxyandrost-4-ene-3,17-dione + [Oxidized NADPH---hemoprotein reductase] + H2O (R01842, EC 1.14.14.1)
* Steroid + [Reduced NADPH---hemoprotein reductase] + Oxygen <=> 21-Hydroxysteroid + [Oxidized NADPH---hemoprotein reductase] + H2O (R02130, EC 1.14.14.16)
* Steroid + [Reduced NADPH---hemoprotein reductase] + Oxygen <=> 17alpha-Hydroxysteroid + [Oxidized NADPH---hemoprotein reductase] + H2O (R02131, EC 1.14.14.19)
* Progesterone + [Reduced NADPH---hemoprotein reductase] + Oxygen <=> 17alpha-Hydroxyprogesterone + [Oxidized NADPH---hemoprotein reductase] + H2O (R02211, EC 1.14.14.19)
* Progesterone + [Reduced NADPH---hemoprotein reductase] + Oxygen <=> 11-Deoxycorticosterone + [Oxidized NADPH---hemoprotein reductase] + H2O (R02213, EC 1.14.14.16)
* trans-Cinnamate + [Reduced NADPH---hemoprotein reductase] + Oxygen <=> 4-Coumarate + [Oxidized NADPH---hemoprotein reductase] + H2O (R02253, EC 1.14.14.91)
* 19-Oxoandrost-4-ene-3,17-dione + Oxygen + [Reduced NADPH---hemoprotein reductase] <=> Estrone + Formate + [Oxidized NADPH---hemoprotein reductase] + H2O (R02351, EC 1.14.14.14)
* Naringenin + [Reduced NADPH---hemoprotein reductase] + Oxygen <=> Eriodictyol + [Oxidized NADPH---hemoprotein reductase] + H2O (R02442, EC 1.14.14.81, 1.14.14.82)
* Naringenin + 2 [Reduced NADPH---hemoprotein reductase] + 2 Oxygen <=> Pentahydroxyflavanone + 2 [Oxidized NADPH---hemoprotein reductase] + 2 H2O (R02443, EC 1.14.14.81)
* (S)-Limonene + Oxygen + [Reduced NADPH---hemoprotein reductase] <=> (-)-trans-Carveol + [Oxidized NADPH---hemoprotein reductase] + H2O (R02468, EC 1.14.14.51)
* (S)-Limonene + [Reduced NADPH---hemoprotein reductase] + Oxygen <=> (-)-trans-Isopiperitenol + [Oxidized NADPH---hemoprotein reductase] + H2O (R02469, EC 1.14.14.99)
* (S)-Limonene + [Reduced NADPH---hemoprotein reductase] + Oxygen <=> (-)-Perillyl alcohol + [Oxidized NADPH---hemoprotein reductase] + H2O (R02470, EC 1.14.14.52)
* Testosterone + [Reduced NADPH---hemoprotein reductase] + Oxygen <=> 19-Hydroxytestosterone + [Oxidized NADPH---hemoprotein reductase] + H2O (R02501, EC 1.14.14.14)
* Testosterone + [Reduced NADPH---hemoprotein reductase] + Oxygen <=> 7alpha-Hydroxytestosterone + [Oxidized NADPH---hemoprotein reductase] + H2O (R02503, EC 1.14.14.1)
* 4-Hydroxyphenylacetonitrile + Oxygen + [Reduced NADPH---hemoprotein reductase] <=> (S)-4-Hydroxymandelonitrile + [Oxidized NADPH---hemoprotein reductase] + H2O (R02708, EC 1.14.14.37)
* 21-Deoxycortisol + [Reduced NADPH---hemoprotein reductase] + Oxygen <=> Cortisol + [Oxidized NADPH---hemoprotein reductase] + H2O (R02838, EC 1.14.14.16)
* Squalene + Oxygen + [Reduced NADPH---hemoprotein reductase] <=> (S)-2,3-Epoxysqualene + [Oxidized NADPH---hemoprotein reductase] + H2O (R02874, EC 1.14.14.17)
* Formononetin + [Reduced NADPH---hemoprotein reductase] + Oxygen <=> Calycosin + [Oxidized NADPH---hemoprotein reductase] + H2O (R03006, EC 1.14.14.88)
* 19-Oxotestosterone + Oxygen + [Reduced NADPH---hemoprotein reductase] <=> Estradiol-17beta + Formate + [Oxidized NADPH---hemoprotein reductase] + H2O (R03087, EC 1.14.14.14)
* Dihydrokaempferol + [Reduced NADPH---hemoprotein reductase] + Oxygen <=> Taxifolin + [Oxidized NADPH---hemoprotein reductase] + H2O (R03124, EC 1.14.14.81, 1.14.14.82)
* Dihydrokaempferol + 2 [Reduced NADPH---hemoprotein reductase] + 2 Oxygen <=> Dihydromyricetin + 2 [Oxidized NADPH---hemoprotein reductase] + 2 H2O (R03125, EC 1.14.14.81)
* 17alpha-Hydroxyprogesterone + [Reduced NADPH---hemoprotein reductase] + Oxygen <=> 11-Deoxycortisol + [Oxidized NADPH---hemoprotein reductase] + H2O (R03326, EC 1.14.14.16)
* 3,9-Dihydroxypterocarpan + [Reduced NADPH---hemoprotein reductase] + Oxygen <=> 3,6,9-Trihydroxypterocarpan + [Oxidized NADPH---hemoprotein reductase] + H2O (R03452, EC 1.14.14.93)
* Loganin + [Reduced NADPH---hemoprotein reductase] + Oxygen <=> Secologanin + [Oxidized NADPH---hemoprotein reductase] + 2 H2O (R03555, EC 1.14.19.62)
* Deoxyloganin + [Reduced NADPH---hemoprotein reductase] + Oxygen <=> Loganin + [Oxidized NADPH---hemoprotein reductase] + H2O (R03556, EC 1.14.14.85)
* Calcidiol + [Oxidized NADPH---hemoprotein reductase] + H2O <=> Vitamin D3 + [Reduced NADPH---hemoprotein reductase] + Oxygen (R03611, EC 1.14.14.24)
* Flavonoid + [Reduced NADPH---hemoprotein reductase] + Oxygen <=> 3'-Hydroxyflavonoid + [Oxidized NADPH---hemoprotein reductase] + H2O (R03615, EC 1.14.14.82)
* Melatonin + [Reduced NADPH---hemoprotein reductase] + Oxygen <=> 6-Hydroxymelatonin + [Oxidized NADPH---hemoprotein reductase] + H2O (R03629, EC 1.14.14.1)
* Taxifolin + [Reduced NADPH---hemoprotein reductase] + Oxygen <=> Dihydromyricetin + [Oxidized NADPH---hemoprotein reductase] + H2O (R03639, EC 1.14.14.81)
* Morphine + [Oxidized NADPH---hemoprotein reductase] + Formaldehyde + H2O <=> Codeine + [Reduced NADPH---hemoprotein reductase] + Oxygen (R03697, EC 1.14.14.1)
* Pregnenolone + [Reduced NADPH---hemoprotein reductase] + Oxygen <=> 17alpha-Hydroxypregnenolone + [Oxidized NADPH---hemoprotein reductase] + H2O (R03783, EC 1.14.14.19)
* Pregnenolone + [Reduced NADPH---hemoprotein reductase] + Oxygen <=> 21-Hydroxypregnenolone + [Oxidized NADPH---hemoprotein reductase] + H2O (R03784, EC 1.14.14.16)
* (S)-Reticuline + [Reduced NADPH---hemoprotein reductase] + Oxygen <=> 1,2-Dehydroreticuline + [Oxidized NADPH---hemoprotein reductase] + 2 H2O (R03833, EC 1.14.19.54)
* (S)-Scoulerine + [Reduced NADPH---hemoprotein reductase] + Oxygen <=> (S)-Cheilanthifoline + [Oxidized NADPH---hemoprotein reductase] + 2 H2O (R03834, EC 1.14.19.65)
* (S)-cis-N-Methylcanadine + [Reduced NADPH---hemoprotein reductase] + Oxygen <=> Allocryptopine + [Oxidized NADPH---hemoprotein reductase] + H2O (R03842, EC 1.14.14.97)
* 11beta-Hydroxyprogesterone + [Reduced NADPH---hemoprotein reductase] + Oxygen <=> Corticosterone + [Oxidized NADPH---hemoprotein reductase] + H2O (R03849, EC 1.14.14.16)
* Leukotriene B4 + [Reduced NADPH---hemoprotein reductase] + Oxygen <=> 20-OH-Leukotriene B4 + [Oxidized NADPH---hemoprotein reductase] + H2O (R03866, EC 1.14.14.94)
* [Reduced NADPH---hemoprotein reductase] + Fatty acid + Oxygen <=> alpha-Hydroxy fatty acid + [Oxidized NADPH---hemoprotein reductase] + H2O (R04121, EC 1.14.14.1)
* [Reduced NADPH---hemoprotein reductase] + Alkane + Oxygen <=> [Oxidized NADPH---hemoprotein reductase] + ROH + H2O (R04122, EC 1.14.14.1)
* p-Coumaroyl quinic acid + [Reduced NADPH---hemoprotein reductase] + Oxygen <=> Chlorogenate + [Oxidized NADPH---hemoprotein reductase] + H2O (R04342, EC 1.14.14.96)
* Linalool + [Reduced NADPH---hemoprotein reductase] + Oxygen <=> (6E)-8-Hydroxylinalool + [Oxidized NADPH---hemoprotein reductase] + H2O (R04366, EC 1.14.14.84)
* Isocorypalmine + [Reduced NADPH---hemoprotein reductase] + Oxygen <=> (S)-Canadine + [Oxidized NADPH---hemoprotein reductase] + 2 H2O (R04400, EC 1.14.19.68)
* N-Hydroxy-L-tyrosine + Oxygen + [Reduced NADPH---hemoprotein reductase] <=> N,N-Dihydroxy-L-tyrosine + [Oxidized NADPH---hemoprotein reductase] + H2O (R04460, EC 1.14.14.36)
* 17alpha-Hydroxypregnenolone + [Reduced NADPH---hemoprotein reductase] + Oxygen <=> 17alpha,21-Dihydroxypregnenolone + [Oxidized NADPH---hemoprotein reductase] + H2O (R04675, EC 1.14.14.16)
* (S)-Cheilanthifoline + [Reduced NADPH---hemoprotein reductase] + Oxygen <=> Stylopine + [Oxidized NADPH---hemoprotein reductase] + 2 H2O (R04690, EC 1.14.19.64)
* (S)-N-Methylcoclaurine + (R)-N-Methylcoclaurine + [Reduced NADPH---hemoprotein reductase] + Oxygen <=> Berbamunine + [Oxidized NADPH---hemoprotein reductase] + 2 H2O (R04694, EC 1.14.19.66)
* (R)-Reticuline + [Reduced NADPH---hemoprotein reductase] + Oxygen <=> Salutaridine + [Oxidized NADPH---hemoprotein reductase] + 2 H2O (R04696, EC 1.14.19.67)
* Protopine + [Reduced NADPH---hemoprotein reductase] + Oxygen <=> 6-Hydroxyprotopine + [Oxidized NADPH---hemoprotein reductase] + H2O (R04699, EC 1.14.14.98)
* (S)-cis-N-Methylstylopine + [Reduced NADPH---hemoprotein reductase] + Oxygen <=> Protopine + [Oxidized NADPH---hemoprotein reductase] + H2O (R04700, EC 1.14.14.97)
* Dihydrosanguinarine + [Reduced NADPH---hemoprotein reductase] + Oxygen <=> 10-Hydroxydihydrosanguinarine + [Oxidized NADPH---hemoprotein reductase] + H2O (R04702, EC 1.14.14.100)
* Dihydrochelirubine + [Reduced NADPH---hemoprotein reductase] + Oxygen <=> 12-Hydroxydihydrochelirubine + [Oxidized NADPH---hemoprotein reductase] + H2O (R04708, EC 1.14.14.101)
* 19-Hydroxyandrost-4-ene-3,17-dione + [Reduced NADPH---hemoprotein reductase] + Oxygen <=> 19-Oxoandrost-4-ene-3,17-dione + [Oxidized NADPH---hemoprotein reductase] + 2 H2O (R04759, EC 1.14.14.14)
* 19-Hydroxytestosterone + [Reduced NADPH---hemoprotein reductase] + Oxygen <=> 19-Oxotestosterone + [Oxidized NADPH---hemoprotein reductase] + 2 H2O (R04761, EC 1.14.14.14)
* 7alpha-Hydroxycholest-4-en-3-one + [Reduced NADPH---hemoprotein reductase] + Oxygen <=> 4-Cholesten-7alpha,12alpha-diol-3-one + [Oxidized NADPH---hemoprotein reductase] + H2O (R04826, EC 1.14.14.139)
* 21-Deoxycortisol + [Oxidized NADPH---hemoprotein reductase] + H2O <=> 11beta-Hydroxyprogesterone + [Reduced NADPH---hemoprotein reductase] + Oxygen (R04852, EC 1.14.14.19)
* 20alpha-Hydroxycholesterol + [Reduced NADPH---hemoprotein reductase] + Oxygen <=> 17alpha,20alpha-Dihydroxycholesterol + [Oxidized NADPH---hemoprotein reductase] + H2O (R04853, EC 1.14.14.19)
* Eriodictyol + [Reduced NADPH---hemoprotein reductase] + Oxygen <=> Pentahydroxyflavanone + [Oxidized NADPH---hemoprotein reductase] + H2O (R04902, EC 1.14.14.81)
* (S)-Coclaurine + (R)-N-Methylcoclaurine + [Reduced NADPH---hemoprotein reductase] + Oxygen <=> 2'-Norberbamunine + [Oxidized NADPH---hemoprotein reductase] + 2 H2O (R05210, EC 1.14.19.66)
* 2 (R)-N-Methylcoclaurine + [Reduced NADPH---hemoprotein reductase] + Oxygen <=> Guattegaumerine + [Oxidized NADPH---hemoprotein reductase] + 2 H2O (R05215, EC 1.14.19.66)
* Parathion + [Reduced NADPH---hemoprotein reductase] + Oxygen <=> Paraoxon + [Oxidized NADPH---hemoprotein reductase] + Sulfur + H2O (R05259, EC 1.14.14.1)
* Phenylacetic acid + [Reduced NADPH---hemoprotein reductase] + Oxygen <=> 2-Hydroxyphenylacetate + [Oxidized NADPH---hemoprotein reductase] + H2O (R05487, EC 1.14.14.54)
* Lanosterol + 3 [Reduced NADPH---hemoprotein reductase] + 3 Oxygen <=> 4,4-Dimethyl-5alpha-cholesta-8,14,24-trien-3beta-ol + Formate + 3 [Oxidized NADPH---hemoprotein reductase] + 4 H2O (R05640, EC 1.14.14.154)
* Quinine + [Reduced NADPH---hemoprotein reductase] + Oxygen <=> 3-Hydroxyquinine + [Oxidized NADPH---hemoprotein reductase] + H2O (R05727, EC 1.14.14.55)
* (E)-4-Hydroxyphenylacetaldehyde oxime + [Reduced NADPH---hemoprotein reductase] + Oxygen <=> (S)-4-Hydroxymandelonitrile + [Oxidized NADPH---hemoprotein reductase] + 2 H2O (R05728, EC 1.14.14.37)
* Obtusifoliol + 3 [Reduced NADPH---hemoprotein reductase] + 3 Oxygen <=> 4alpha-Methyl-5alpha-ergosta-8,14,24(28)-trien-3beta-ol + Formate + 3 [Oxidized NADPH---hemoprotein reductase] + 4 H2O (R05731, EC 1.14.14.154)
* (S)-N-Methylcoclaurine + [Reduced NADPH---hemoprotein reductase] + Oxygen <=> 3'-Hydroxy-N-methyl-(S)-coclaurine + [Oxidized NADPH---hemoprotein reductase] + H2O (R05732, EC 1.14.14.102)
* 10-Deoxysarpagine + [Reduced NADPH---hemoprotein reductase] + Oxygen <=> Sarpagine + [Oxidized NADPH---hemoprotein reductase] + H2O (R05828, EC 1.14.14.136)
* (19E)-Geissoschizine + [Reduced NADPH---hemoprotein reductase] + Oxygen <=> Polyneuridine aldehyde + [Oxidized NADPH---hemoprotein reductase] + 2 H2O (R05829, EC 1.14.19.81, 1.14.14.-)
* 7-Deoxyloganate + [Reduced NADPH---hemoprotein reductase] + Oxygen <=> Loganate + [Oxidized NADPH---hemoprotein reductase] + H2O (R05832, EC 1.14.14.85)
* Loganate + [Reduced NADPH---hemoprotein reductase] + Oxygen <=> Secologanate + [Oxidized NADPH---hemoprotein reductase] + 2 H2O (R05833, EC 1.14.19.62)
* Ajmalicine + [Reduced NADPH---hemoprotein reductase] + Oxygen <=> Serpentine + [Oxidized NADPH---hemoprotein reductase] + 2 H2O + 2 H+ (R05849, EC 1.14.14.-)
* Tabersonine + [Reduced NADPH---hemoprotein reductase] + Oxygen <=> 16-Hydroxytabersonine + [Oxidized NADPH---hemoprotein reductase] + H2O (R05855, EC 1.14.14.103)
* Vinorine + [Reduced NADPH---hemoprotein reductase] + Oxygen <=> Vomilenine + [Oxidized NADPH---hemoprotein reductase] + H2O (R05877, EC 1.14.14.104)
* (R)-Limonene + [Reduced NADPH---hemoprotein reductase] + Oxygen <=> (+)-trans-Carveol + [Oxidized NADPH---hemoprotein reductase] + H2O (R06119, EC 1.14.14.53)
* ent-Kaurene + [Reduced NADPH---hemoprotein reductase] + Oxygen <=> Kaur-16-en-18-ol + [Oxidized NADPH---hemoprotein reductase] + H2O (R06291, EC 1.14.14.86)
* Kaur-16-en-18-ol + [Reduced NADPH---hemoprotein reductase] + Oxygen <=> Kaur-16-en-18-al + [Oxidized NADPH---hemoprotein reductase] + 2 H2O (R06292, EC 1.14.14.86)
* Kaur-16-en-18-al + [Reduced NADPH---hemoprotein reductase] + Oxygen <=> Kaur-16-en-18-oic acid + [Oxidized NADPH---hemoprotein reductase] + H2O (R06293, EC 1.14.14.86)
* Kaur-16-en-18-oic acid + [Reduced NADPH---hemoprotein reductase] + Oxygen <=> ent-7alpha-Hydroxykaur-16-en-19-oic acid + [Oxidized NADPH---hemoprotein reductase] + H2O (R06294, EC 1.14.14.107)
* ent-7alpha-Hydroxykaur-16-en-19-oic acid + [Reduced NADPH---hemoprotein reductase] + Oxygen <=> Gibberellin A12 aldehyde + [Oxidized NADPH---hemoprotein reductase] + 2 H2O (R06295, EC 1.14.14.107)
* ent-7alpha-Hydroxykaur-16-en-19-oic acid + [Reduced NADPH---hemoprotein reductase] + Oxygen <=> 6beta,7beta-Dihydroxykaurenoic acid + [Oxidized NADPH---hemoprotein reductase] + H2O (R06296, EC 1.14.14.107)
* Gibberellin A12 aldehyde + [Reduced NADPH---hemoprotein reductase] + Oxygen <=> Gibberellin A12 + [Oxidized NADPH---hemoprotein reductase] + H2O (R06297, EC 1.14.14.107)
* Taxa-4(5),11(12)-diene + [Reduced NADPH---hemoprotein reductase] + Oxygen <=> Taxa-4(20),11(12)-dien-5alpha-ol + [Oxidized NADPH---hemoprotein reductase] + H2O (R06306, EC 1.14.14.176)
* Taxa-4(20),11(12)-dien-5alpha-ol + [Reduced NADPH---hemoprotein reductase] + Oxygen <=> Taxa-4(20),11(12)-dien-5alpha,13alpha-diol + [Oxidized NADPH---hemoprotein reductase] + H2O (R06308, EC 1.14.14.106)
* Taxa-4(20),11(12)-dien-5alpha-yl acetate + [Reduced NADPH---hemoprotein reductase] + Oxygen <=> Taxa-4(20),11(12)-dien-5alpha-acetoxy-10beta-ol + [Oxidized NADPH---hemoprotein reductase] + H2O (R06309, EC 1.14.14.105)
* (-)-Abietadiene + [Reduced NADPH---hemoprotein reductase] + Oxygen <=> Abietinol + [Oxidized NADPH---hemoprotein reductase] + H2O (R06351, EC 1.14.14.144)
* Abietinol + [Reduced NADPH---hemoprotein reductase] + Oxygen <=> Abietal + [Oxidized NADPH---hemoprotein reductase] + 2 H2O (R06354, EC 1.14.14.145)
* Apigenin + [Reduced NADPH---hemoprotein reductase] + Oxygen <=> Luteolin + [Oxidized NADPH---hemoprotein reductase] + H2O (R06537, EC 1.14.14.81, 1.14.14.82)
* Kaempferol + [Reduced NADPH---hemoprotein reductase] + Oxygen <=> Quercetin + [Oxidized NADPH---hemoprotein reductase] + H2O (R06538, EC 1.14.14.81, 1.14.14.82)
* Formononetin + [Reduced NADPH---hemoprotein reductase] + Oxygen <=> 2'-Hydroxyformononetin + [Oxidized NADPH---hemoprotein reductase] + H2O (R06560, EC 1.14.14.89, 1.14.14.90)
* Biochanin A + [Reduced NADPH---hemoprotein reductase] + Oxygen <=> 2'-Hydroxybiochanin A + [Oxidized NADPH---hemoprotein reductase] + H2O (R06561, EC 1.14.14.90)
* 4-Coumaroylshikimate + [Reduced NADPH---hemoprotein reductase] + Oxygen <=> 5-O-Caffeoylshikimic acid + [Oxidized NADPH---hemoprotein reductase] + H2O (R06582, EC 1.14.14.96)
* Daidzein + [Reduced NADPH---hemoprotein reductase] + Oxygen <=> 2'-Hydroxydaidzein + [Oxidized NADPH---hemoprotein reductase] + H2O (R06606, EC 1.14.14.90)
* Genistein + [Reduced NADPH---hemoprotein reductase] + Oxygen <=> 2'-Hydroxygenistein + [Oxidized NADPH---hemoprotein reductase] + H2O (R06607, EC 1.14.14.90)
* Arachidonate + [Reduced NADPH---hemoprotein reductase] + Oxygen <=> 20-HETE + [Oxidized NADPH---hemoprotein reductase] + H2O (R07041, EC 1.14.14.80)
* Arachidonate + [Reduced NADPH---hemoprotein reductase] + Oxygen <=> 19(S)-HETE + [Oxidized NADPH---hemoprotein reductase] + H2O (R07046, EC 1.14.14.1, 1.14.14.80)
* Glyceocarpin + [Reduced NADPH---hemoprotein reductase] + Oxygen <=> (-)-Glyceollin II + [Oxidized NADPH---hemoprotein reductase] + 2 H2O (R07195, EC 1.14.14.135)
* Glyceocarpin + [Reduced NADPH---hemoprotein reductase] + Oxygen <=> Glyceollin III + [Oxidized NADPH---hemoprotein reductase] + 2 H2O (R07196, EC 1.14.14.135)
* 4-Glyceollidin + [Reduced NADPH---hemoprotein reductase] + Oxygen <=> (-)-Glyceollin I + [Oxidized NADPH---hemoprotein reductase] + 2 H2O (R07197, EC 1.14.14.135)
* Liquiritigenin + [Reduced NADPH---hemoprotein reductase] + Oxygen <=> Licodione + [Oxidized NADPH---hemoprotein reductase] + H2O (R07198, EC 1.14.14.162)
* Abscisate + [Reduced NADPH---hemoprotein reductase] + Oxygen <=> 8'-Hydroxyabscisate + [Oxidized NADPH---hemoprotein reductase] + H2O (R07202, EC 1.14.14.137)
* Lithocholic acid + [Reduced NADPH---hemoprotein reductase] + Oxygen <=> Murideoxycholate + [Oxidized NADPH---hemoprotein reductase] + H2O (R07203, EC 1.14.14.138)
* 3alpha,7alpha-Dihydroxy-5beta-cholestane + [Reduced NADPH---hemoprotein reductase] + Oxygen <=> 3alpha,7alpha,12alpha-Trihydroxy-5beta-cholestane + [Oxidized NADPH---hemoprotein reductase] + H2O (R07204, EC 1.14.14.139)
* Taurochenodeoxycholate + [Reduced NADPH---hemoprotein reductase] + Oxygen <=> Taurohyocholate + [Oxidized NADPH---hemoprotein reductase] + H2O (R07205, EC 1.14.14.57)
* Lithocholic acid + [Reduced NADPH---hemoprotein reductase] + Oxygen <=> Hyodeoxycholate + [Oxidized NADPH---hemoprotein reductase] + H2O (R07206, EC 1.14.14.57)
* Cholesterol + [Reduced NADPH---hemoprotein reductase] + Oxygen <=> Cerebrosterol + [Oxidized NADPH---hemoprotein reductase] + H2O (R07207, EC 1.14.14.25)
* Cerebrosterol + [Reduced NADPH---hemoprotein reductase] + Oxygen <=> (24S)-Cholest-5-ene-3beta,7alpha,24-triol + [Oxidized NADPH---hemoprotein reductase] + H2O (R07208, EC 1.14.14.26)
* 25-Hydroxycholesterol + [Reduced NADPH---hemoprotein reductase] + Oxygen <=> Cholest-5-ene-3beta,7alpha,25-triol + [Oxidized NADPH---hemoprotein reductase] + H2O (R07209, EC 1.14.14.29)
* Glyceocarpin + [Reduced NADPH---hemoprotein reductase] + Oxygen <=> Glyceollin + [Oxidized NADPH---hemoprotein reductase] + 2 H2O (R07356, EC 1.14.14.135)
* 4-Glyceollidin + [Reduced NADPH---hemoprotein reductase] + Oxygen <=> Glyceollin + [Oxidized NADPH---hemoprotein reductase] + 2 H2O (R07357, EC 1.14.14.135)
* Flavanone + [Reduced NADPH---hemoprotein reductase] + Oxygen <=> 3'-Hydroxyflavanone + [Oxidized NADPH---hemoprotein reductase] + H2O (R07369, EC 1.14.14.81)
* 3'-Hydroxyflavanone + [Reduced NADPH---hemoprotein reductase] + Oxygen <=> 3',5'-Dihydroxyflavanone + [Oxidized NADPH---hemoprotein reductase] + H2O (R07370, EC 1.14.14.81)
* Isoflavone + [Reduced NADPH---hemoprotein reductase] + Oxygen <=> 2'-Hydroxyisoflavone + [Oxidized NADPH---hemoprotein reductase] + H2O (R07371, EC 1.14.14.90)
* Cholest-5-ene-3beta,26-diol + [Reduced NADPH---hemoprotein reductase] + Oxygen <=> 7alpha,27-Dihydroxycholesterol + [Oxidized NADPH---hemoprotein reductase] + H2O (R07372, EC 1.14.14.23, 1.14.14.29)
* Indole + [Reduced NADPH---hemoprotein reductase] + Oxygen <=> Indolin-2-one + [Oxidized NADPH---hemoprotein reductase] + H2O (R07403, EC 1.14.14.153)
* Indolin-2-one + [Reduced NADPH---hemoprotein reductase] + Oxygen <=> 3-Hydroxyindolin-2-one + [Oxidized NADPH---hemoprotein reductase] + H2O (R07421, EC 1.14.14.157)
* 3-Hydroxyindolin-2-one + [Reduced NADPH---hemoprotein reductase] + Oxygen <=> HBOA + [Oxidized NADPH---hemoprotein reductase] + H2O (R07422, EC 1.14.14.109)
* HBOA + [Reduced NADPH---hemoprotein reductase] + Oxygen <=> DIBOA + [Oxidized NADPH---hemoprotein reductase] + H2O (R07423, EC 1.14.14.110)
* Campesterol + Oxygen + [Reduced NADPH---hemoprotein reductase] <=> 22alpha-Hydroxy-campesterol + [Oxidized NADPH---hemoprotein reductase] + H2O (R07445, EC 1.14.14.178, 1.14.13.-)
* 22alpha-Hydroxy-campesterol + [Reduced NADPH---hemoprotein reductase] + Oxygen <=> (22S)-22-Hydroxycampest-4-en-3-one + [Oxidized NADPH---hemoprotein reductase] + 2 H2O (R07446, EC 1.14.19.79)
* 6-Deoxocastasterone + Oxygen + [Reduced NADPH---hemoprotein reductase] <=> 6alpha-Hydroxycastasterone + H2O + [Oxidized NADPH---hemoprotein reductase] (R07450, EC 1.14.14.179, 1.14.-.-)
* 6alpha-Hydroxycastasterone + Oxygen + [Reduced NADPH---hemoprotein reductase] <=> Castasterone + 2 H2O + [Oxidized NADPH---hemoprotein reductase] (R07451, EC 1.14.14.179, 1.14.-.-)
* Campest-4-en-3-one + Oxygen + [Reduced NADPH---hemoprotein reductase] <=> (22S)-22-Hydroxycampest-4-en-3-one + [Oxidized NADPH---hemoprotein reductase] + H2O (R07452, EC 1.14.14.178, 1.14.13.-)
* 5alpha-Campestan-3-one + Oxygen + [Reduced NADPH---hemoprotein reductase] <=> 22alpha-Hydroxy-5alpha-campestan-3-one + [Oxidized NADPH---hemoprotein reductase] + H2O (R07453, EC 1.14.14.178, 1.14.13.-)
* Campestanol + Oxygen + [Reduced NADPH---hemoprotein reductase] <=> 6-Deoxocathasterone + [Oxidized NADPH---hemoprotein reductase] + H2O (R07454, EC 1.14.14.178, 1.14.13.-)
* 6-Deoxoteasterone + 2 Oxygen + 2 [Reduced NADPH---hemoprotein reductase] <=> Teasterone + 3 H2O + 2 [Oxidized NADPH---hemoprotein reductase] (R07455, EC 1.14.14.179)
* 3-Dehydro-6-deoxoteasterone + 2 Oxygen + 2 [Reduced NADPH---hemoprotein reductase] <=> 3-Dehydroteasterone + 3 H2O + 2 [Oxidized NADPH---hemoprotein reductase] (R07457, EC 1.14.14.179)
* 6-Deoxotyphasterol + 2 Oxygen + 2 [Reduced NADPH---hemoprotein reductase] <=> Typhasterol + 3 H2O + 2 [Oxidized NADPH---hemoprotein reductase] (R07458, EC 1.14.14.179)
* Castasterone + [Reduced NADPH---hemoprotein reductase] + Oxygen <=> Brassinolide + [Oxidized NADPH---hemoprotein reductase] + 2 H2O (R07471, EC 1.14.14.180, 1.14.-.-)
* Zeinoxanthin + [Reduced NADPH---hemoprotein reductase] + Oxygen <=> Lutein + [Oxidized NADPH---hemoprotein reductase] + H2O (R07531, EC 1.14.14.158)
* 6,7,4'-Trihydroxyflavanone + Oxygen + [Reduced NADPH---hemoprotein reductase] <=> 2,6,7,4'-Tetrahydroxyisoflavanone + H2O + [Oxidized NADPH---hemoprotein reductase] (R07715, EC 1.14.14.87)
* Calycosin + [Reduced NADPH---hemoprotein reductase] + Oxygen <=> Pseudobaptigenin + [Oxidized NADPH---hemoprotein reductase] + 2 H2O (R07745, EC 1.14.19.63)
* Pseudobaptigenin + [Reduced NADPH---hemoprotein reductase] + Oxygen <=> 2',7-Dihydroxy-4',5'-methylenedioxyisoflavone + [Oxidized NADPH---hemoprotein reductase] + H2O (R07746, EC 1.14.14.90)
* Biochanin A + [Reduced NADPH---hemoprotein reductase] + Oxygen <=> Pratensein + [Oxidized NADPH---hemoprotein reductase] + H2O (R07776, EC 1.14.14.88)
* Liquiritigenin + Oxygen + [Reduced NADPH---hemoprotein reductase] <=> 2,7,4'-Trihydroxyisoflavanone + H2O + [Oxidized NADPH---hemoprotein reductase] (R07777, EC 1.14.14.87)
* Naringenin + Oxygen + [Reduced NADPH---hemoprotein reductase] <=> 2-Hydroxy-2,3-dihydrogenistein + H2O + [Oxidized NADPH---hemoprotein reductase] (R07778, EC 1.14.14.87)
* 22alpha-Hydroxy-campesterol + [Reduced NADPH---hemoprotein reductase] + Oxygen <=> (22R,23R)-22,23-Dihydroxycampesterol + [Oxidized NADPH---hemoprotein reductase] + H2O (R07786, EC 1.14.14.147)
* (22S)-22-Hydroxycampest-4-en-3-one + [Reduced NADPH---hemoprotein reductase] + Oxygen <=> (22R,23R)-22,23-Dihydroxy-campest-4-en-3-one + [Oxidized NADPH---hemoprotein reductase] + H2O (R07787, EC 1.14.14.147)
* 22alpha-Hydroxy-5alpha-campestan-3-one + [Reduced NADPH---hemoprotein reductase] + Oxygen <=> 3-Dehydro-6-deoxoteasterone + [Oxidized NADPH---hemoprotein reductase] + H2O (R07791, EC 1.14.14.147)
* 3-epi-6-Deoxocathasterone + [Reduced NADPH---hemoprotein reductase] + Oxygen <=> 6-Deoxotyphasterol + [Oxidized NADPH---hemoprotein reductase] + H2O (R07792, EC 1.14.14.147)
* alpha-Carotene + [Reduced NADPH---hemoprotein reductase] + Oxygen <=> alpha-Cryptoxanthin + [Oxidized NADPH---hemoprotein reductase] + H2O (R07850, EC 1.14.14.158)
* Liquiritigenin + [Reduced NADPH---hemoprotein reductase] + Oxygen <=> Butin + [Oxidized NADPH---hemoprotein reductase] + H2O (R08002, EC 1.14.14.82)
* Garbanzol + [Reduced NADPH---hemoprotein reductase] + Oxygen <=> Fustin + [Oxidized NADPH---hemoprotein reductase] + H2O (R08032, EC 1.14.14.82)
